Reaction: 2-oxoglutarate (MNXM1368744) + 2 H(+) (MNXM1) + O2 (MNXM735438) = 3 CO2 (MNXM13) + ethene (MNXM740127) + H2O (WATER)
Mass and charge balanced.

The same reaction in each source database:
- KEGG: 2-Oxoglutarate + Oxygen <=> Ethylene + 3 CO2 + H2O
- MetaCyc: 2-oxoglutarate + dioxygen + 2 H+ => ethene + 3 CO2 + H2O
- Rhea: 2-oxoglutarate + O2 + 2 H(+) = ethene + 3 CO2 + H2O
- SABIO-RK: O2 + 2-Oxoglutarate = H2O + 3 CO2 + Ethylene
- ModelSEED: O2 + 2-Oxoglutarate + 2 H+ = H2O + 3 CO2 + Ethylene

Names: 2-oxoglutarate:oxygen oxidoreductase (decarboxylating, ethylene-forming); 2-oxoglutarate dioxygenase (ethylene-forming); EFE; R09784; ethylene-forming enzyme
EC numbers: 1.13; 1.13.12.19 (2-oxoglutarate dioxygenase (ethylene-forming))
Source identifiers: KEGG R09784, MetaCyc RXN-12538, Rhea 31523, SABIO-RK 11885, ModelSEED rxn16626
MetaNetX MNXR113188
